GPCRs that induce myofiber hypertrophy
cAMP signaling in skeletal muscle adaptation: hypertrophy, metabolism, and regeneration. Rebecca Berdeaux, et al. Am J Physiol Endocrinol Metab. 2012 Jul 1;303(1):E1-E17. PMC3404564, F3

GPCRs that induce myofiber hypertrophy. Four GPCRs (Fzd7, β2-AR, CRFR2, and LPA receptor) have been shown to stimulate hypertrophy in myotubes and/or myofibers. Cognate ligands are italicized. A partial view of the known signaling mediators is shown. CRFR2 stimulates myofiber growth by an uncharacterized effector pathway. β2-AR also induces fiber type transitions to fast-twitch fibers (not shown).
